Olfr545 (MGI:MGI:3030379)
Organism: Mus musculus
Type: Gene Ontology causal activity model

Annotated activities:
- Or55b10 acts causally upstream of or within G protein-coupled receptor signaling pathway [sequence alignment: PMID 14611657]
- Or55b10 acts causally upstream of or within sensory perception of smell [sequence alignment: PMID 14611657]
- Or55b10 has olfactory receptor activity [sequence alignment: PMID 14611657]
Other statements:
- Or55b10 (located in membrane) [sequence alignment: PMID 14611657]